MNXR100720: Hydroxysteroid (17-beta) dehydrogenase 4

Reaction: 3alpha,7alpha,12alpha-trihydroxy-5beta-cholest-24-en-26-oyl-CoA (MNXM1103943) + O2 (MNXM735438) + NADPH (MNXM738702) = 3alpha,7alpha,12alpha-trihydroxy-24-oxo-5beta-cholestan-26-oyl-CoA (MNXM1104105) + 3 H(+) (MNXM1) + NADP(+) (MNXM5) + H2O (WATER)
Mass and charge balanced.
Compounds:
- 3alpha,7alpha,12alpha-trihydroxy-5beta-cholest-24-en-26-oyl-CoA (MNXM1103943; chebi:27505), C48H78N7O20P3S, charge 0, SMILES CC(=CCC[C@@H](C)[C@H]1CC[C@H]2[C@@H]3[C@H](O)C[C@@H]4C[C@H](O)CC[C@]4(C)[C@H]3C[C@H](O)[C@]12C)C(=O)SCCNC(=O)CCNC(=O)[C@H](O)C(C)(C)COP(=O)(O)OP(=O)(O)OC[C@H]1O[C@@H](N2C=NC3=C2N=CN=C3N)[C@H](O)[C@@H]1OP(=O)(O)O
- O2 (MNXM735438; chebi:15379), O2, charge 0, SMILES O=O
- NADPH (MNXM738702; chebi:57783), C21H26N7O17P3, charge -4, SMILES NC(=O)C1=CN([C@@H]2O[C@H](COP(=O)([O-])OP(=O)([O-])OC[C@H]3O[C@@H](N4C=NC5=C4N=CN=C5N)[C@H](OP(=O)([O-])[O-])[C@@H]3O)[C@@H](O)[C@H]2O)C=CC1
- 3alpha,7alpha,12alpha-trihydroxy-24-oxo-5beta-cholestan-26-oyl-CoA (MNXM1104105; chebi:58507), C48H74N7O21P3S, charge -4, SMILES CC(C(=O)CC[C@@H](C)[C@H]1CC[C@H]2[C@@H]3[C@H](O)C[C@@H]4C[C@H](O)CC[C@]4(C)[C@H]3C[C@H](O)[C@]12C)C(=O)SCCNC(=O)CCNC(=O)[C@H](O)C(C)(C)COP(=O)([O-])OP(=O)([O-])OC[C@H]1O[C@@H](N2C=NC3=C2N=CN=C3N)[C@H](O)[C@@H]1OP(=O)([O-])[O-]
- H(+) (MNXM1; mnx:PROTON), H, charge 1, SMILES [H+]
- NADP(+) (MNXM5; chebi:58349), C21H25N7O17P3, charge -3, SMILES NC(=O)C1=CC=C[N+]([C@@H]2O[C@H](COP(=O)([O-])OP(=O)([O-])OC[C@H]3O[C@@H](N4C=NC5=C4N=CN=C5N)[C@H](OP(=O)([O-])[O-])[C@@H]3O)[C@@H](O)[C@H]2O)=C1
- H2O (WATER; mnx:WATER), H2O, charge 0, SMILES [H]O[H]

The same reaction in each source database:
- BiGG HSD17B4x (Hydroxysteroid (17-beta) dehydrogenase 4): H2O H2O + Nicotinamide adenine dinucleotide phosphate + 3alpha,7alpha,12alpha-Trihydroxy-5beta-24-oxocholestanoyl-CoA = H+ + Nicotinamide adenine dinucleotide phosphate - reduced + O2 O2 + 3alpha,7alpha,12alpha-Trihydroxy-5beta-cholest-24-enoyl-CoA
- VMH HSD17B4x: h + O2 + 3alpha,7alpha,12alpha-Trihydroxy-5beta-cholest-24-enoyl-CoA + Nicotinamide adenine dinucleotide phosphate - reduced => Water + Nicotinamide adenine dinucleotide phosphate + 3alpha,7alpha,12alpha-trihydroxy-24-oxo-5beta-cholestan-26-oyl-CoA(4-)
